MNXR186862: reaction in the MetaNetX namespace

Reaction: ACP (MNXM740696) + mupirocin P (MNXM819128) = mupirocin P-[acp] (MNXM743943) + H2O (WATER)
Not balanced or not checked.
Compounds:
- ACP (MNXM740696; seedM:cpd11493)
- mupirocin P (MNXM819128; metacycM:CPD-21469), C26H41O10, charge -1, SMILES C/C(=C\C(=O)OCCCCCCCCC(=O)[O-])C[C@@H]1OC[C@](O)(CC2OC2[C@@H](C)[C@H](C)O)[C@@H](O)C1=O
- mupirocin P-[acp] (MNXM743943; metacycM:MupU-Product), C40H65N3O17PS*2, charge -1, SMILES [*]N[C@@H](COP(=O)([O-])OCC(C)(C)[C@@H](O)C(=O)NCCC(=O)NCCSC(=O)CCCCCCCCOC(=O)/C=C(\C)C[C@@H]1OC[C@](O)(CC2OC2[C@@H](C)[C@H](C)O)[C@@H](O)C1=O)C([*])=O
- H2O (WATER; mnx:WATER), H2O, charge 0, SMILES [H]O[H]

The same reaction in each source database:
- ModelSEED rxn46411: H2O + MupU-Product = H+ + ACP + (2E)-4-[(2S,4R,5R)-4,5-dihydroxy-5-({3-[(2S,3S)-3-hydroxybutan-2-yl]oxiran-2-yl}methyl)-3-oxooxan-2-yl]-3-methylbut-2-enoate
